Curated chemical-gene interactions, Comparative Toxicogenomics Database
Organism: Homo sapiens

The compound results in decreased activity of protein:
- MGAT2 (PMID 25857225)

The compound affects the activity of protein:
- MGAT3 (PMID 25857225)

Effects on cell and tissue processes:
- the compound results in decreased methionine-glyoxylate transaminase activity, in Intestines, Microsomes (PMID 25857225)

Compound: 7-(4,6-di-tert-butylpyrimidin-2-yl)-3-(4-trifluoromethoxyphenyl)-5,6,7,8-tetrahydro(1,2,4)triazolo(4,3-a)pyrazine (MeSH C000606936)
